Reaction: UMP + Undecaprenyl-diphospho-N-glycolylmuramoyl-L-alanyl-D-glutamyl-meso-2,6-diaminopimeloyl-D-alanyl-D-alanine = all-trans-undecaprenyl phosphate + UDP-N-glycolylmuramoyl-L-alanyl-D-glutamyl-meso-2,6-diaminopimeloyl-D-alanyl-D-alanine
Not balanced or not checked.

The same reaction in each source database:
- ModelSEED: Undecaprenylphosphate + UDP-N-glycolylmuramoyl-L-alanyl-D-glutamyl-meso-2,6-diaminopimeloyl-D-alanyl-D-alanine = UMP + Undecaprenyl-diphospho-N-glycolylmuramoyl-L-alanyl-D-glutamyl-meso-2,6-diaminopimeloyl-D-alanyl-D-alanine

Names: phospho-N-glycolylmuramoyl-pentapeptide-transferase (meso-2,6-diaminopimelate); PGPPT3

Source identifiers: ModelSEED rxn10778
MetaNetX MNXR145987
